ACOT4, acyl-CoA thioesterase 4 (Macaca mulatta)

Lipid-related gene in the LIPID MAPS Proteome Database (LMP013706). Gene ID 697131. UniProt F7F8Y9.

Map Location: chromosome:7
KEGG pathways: Biosynthesis of unsaturated fatty acids; Fatty acid elongation; Metabolic pathways
GO function: acyl-CoA hydrolase activity (IEA); succinyl-CoA hydrolase activity (IEA)
GO process: dicarboxylic acid catabolic process (IEA); long-chain fatty acid metabolic process (IEA); saturated monocarboxylic acid metabolic process (IEA); short-chain fatty acid metabolic process (IEA); succinyl-CoA metabolic process (IEA); unsaturated monocarboxylic acid metabolic process (IEA); very long-chain fatty acid metabolic process (IEA)
GO component: peroxisome (IEA)
Domains: Acyl-CoA thioester hydrolase/bile acid-CoA amino acid N-acetyltransferase; Acyl-CoA thioesterase, long chain; Alpha/Beta hydrolase fold; BAAT/Acyl-CoA thioester hydrolase C-terminal